Pathway figure: Schematic representation of the transcriptional response of S
Paper: Signaling dynamics and peroxisomes. Fred D Mast, et al. Curr Opin Cell Biol. ;35:131-136. PMC4529763, F1

Caption: (a) Schematic representation of the transcriptional response of S. cerevisiae to oleic acid. The core Pip2-Oaf1 asymmetric network motif is nested within a larger network that includes the feedforward action of Adr1 and the dampening action of Oaf3. (b) Depending on organism, cell type, or even environmental condition, the proliferation of peroxisomes is achieved through two routes: growth and division of existing peroxisomes, and de novo biogenesis of preperoxisomal vesicles from the ER that mature via fusion into mature organelles. In both cases, peroxisomal matrix enzymes and membrane proteins are acquired by the peroxisome posttranslationally, either directly from the cytosol (some membrane proteins and all matrix proteins) or from the ER (some membrane proteins). Control over either pathway can occur through signaling and transcriptional responses to environmental stimuli or intracellular signaling and crosstalk from other organelles. In this example, an innate immune response is initiated by the detection of viral RNA by RLR that initiates a signal cascade by activating MAVS on mitochondria and peroxisomes. Mitochondrial MAVS activates a type I interferon response resulting in the upregulation of IFN-β expression and, via autocrine signaling, the upregulation of interferon-stimulated genes (ISG). Peroxisomal MAVS activates a type III interferon response that directly upregulates the expression of ISG and IFN-λ. Through an as yet unidentified mechanism, peroxisomal genes including PEX11β are also upregulated, resulting in the proliferation of peroxisomes.
